Participants:
- a ganglioside GD3 (d18:1(4E)) [ganglioside GD3(2−)]: CHEBI:78436; formula C53H88N3O29R, charge -2; SMILES *C(=O)N[C@@H](CO[C@@H]1O[C@H](CO)[C@@H](O[C@@H]2O[C@H](CO)[C@H](O)[C@H](O[C@]3(C(=O)[O-])C[C@H](O)[C@@H](NC(C)=O)[C@H]([C@H](O)[C@@H](CO)O[C@]4(C(=O)[O-])C[C@H](O)[C@@H](NC(C)=O)[C@H]([C@H](O)[C@H](O)CO)O4)O3)[C@H]2O)[C@H](O)[C@H]1O)[C@H](O)/C=C/CCCCCCCCCCCCC
- acetyl-CoA [acetyl-CoA(4−)]: CHEBI:57288; formula C23H34N7O17P3S, charge -4; SMILES CC(=O)SCCNC(=O)CCNC(=O)[C@H](O)C(C)(C)COP(=O)([O-])OP(=O)([O-])OC[C@H]1O[C@@H](n2cnc3c(N)ncnc32)[C@H](O)[C@@H]1OP(=O)([O-])[O-]
- a ganglioside Ac-O-7-GD3(d18:1(4E)) [α-N-acetyl-7-O-acetylneuraminosyl-(2→8)-α-N-acetylneuraminosyl-(2→3)-β-D-galactosyl-(1→4)-β-D-glucosyl-(1↔1)-ceramide(d18:1(4E))(2−)]: CHEBI:228242; formula C55H90N3O30R, charge -2; SMILES *C(=O)N[C@@H](CO[C@@H]1O[C@H](CO)[C@@H](O[C@@H]2O[C@H](CO)[C@H](O)[C@H](O[C@]3(C(=O)[O-])C[C@H](O)[C@@H](NC(C)=O)[C@H]([C@H](O)[C@@H](CO)O[C@]4(C(=O)[O-])C[C@H](O)[C@@H](NC(C)=O)[C@H]([C@H](OC(C)=O)[C@H](O)CO)O4)O3)[C@H]2O)[C@H](O)[C@H]1O)[C@H](O)/C=C/CCCCCCCCCCCCC
- CoA [coenzyme A(4−)]: CHEBI:57287; formula C21H32N7O16P3S, charge -4; SMILES CC(C)(COP(=O)([O-])OP(=O)([O-])OC[C@H]1O[C@@H](n2cnc3c(N)ncnc32)[C@H](O)[C@@H]1OP(=O)([O-])[O-])[C@@H](O)C(=O)NCCC(=O)NCCS
Reaction SMILES (left to right): *C(=O)N[C@@H](CO[C@@H]1O[C@H](CO)[C@@H](O[C@@H]2O[C@H](CO)[C@H](O)[C@H](O[C@]3(C(=O)[O-])C[C@H](O)[C@@H](NC(C)=O)[C@]([H])([C@H](O)[C@@H](CO)O[C@]4(C(=O)[O-])C[C@H](O)[C@@H](NC(C)=O)[C@]([H])([C@H](O)[C@H](O)CO)O4)O3)[C@H]2O)[C@H](O)[C@H]1O)[C@H](O)/C=C/CCCCCCCCCCCCC.CC(=O)SCCNC(=O)CCNC(=O)[C@H](O)C(C)(C)COP(=O)([O-])OP(=O)([O-])OC[C@H]1O[C@@H](N2C=NC3=C2N=CN=C3N)[C@H](O)[C@@H]1OP(=O)([O-])[O-]>>*C(=O)N[C@@H](CO[C@@H]1O[C@H](CO)[C@@H](O[C@@H]2O[C@H](CO)[C@H](O)[C@H](O[C@]3(C(=O)[O-])C[C@H](O)[C@@H](NC(C)=O)[C@]([H])([C@H](O)[C@@H](CO)O[C@]4(C(=O)[O-])C[C@H](O)[C@@H](NC(C)=O)[C@]([H])([C@H](OC(C)=O)[C@H](O)CO)O4)O3)[C@H]2O)[C@H](O)[C@H]1O)[C@H](O)/C=C/CCCCCCCCCCCCC.CC(C)(COP(=O)([O-])OP(=O)([O-])OC[C@H]1O[C@@H](N2C=NC3=C2N=CN=C3N)[C@H](O)[C@@H]1OP(=O)([O-])[O-])[C@@H](O)C(=O)NCCC(=O)NCCS
Status: approved, chemically balanced.

Enzymes curated in Swiss-Prot (3 proteins, 3 organisms):
- Homo sapiens (Human): CASD1, N-acetylneuraminate (7)9-O-acetyltransferase (Q96PB1; physiological direction left-to-right; experimental; PMID:20947662)
- Danio rerio (Zebrafish) (Brachydanio rerio): casd1, N-acetylneuraminate (7)9-O-acetyltransferase (Q1LW89; physiological direction left-to-right; by similarity)
- Mus musculus (Mouse): Casd1, N-acetylneuraminate (7)9-O-acetyltransferase (Q7TN73; physiological direction left-to-right; by similarity)

Literature: PMID:18677580, PMID:20947662

These participants make up RHEA:79499: a ganglioside GD3 (d18:1(4E)) + acetyl-CoA = a ganglioside Ac-O-7-GD3(d18:1(4E)) + CoA
Specific form of: a ganglioside GD3 + acetyl-CoA = a ganglioside Ac-O-7-GD3 + CoA (RHEA:79495)
